Complex: KCNA10-POMP complex
Species: Homo sapiens
Database: CORUM
Functions: voltage-gated potassium channel activity; potassium ion transport; voltage-gated potassium channel complex; potassium ion transmembrane transport
Drugs: Fampridine inhibits activity of KCNA10-POMP complex (PMID:12060596)
Cell line: cardiac cells
Purification: coimmunoprecipitation
Reference: PMID 12060596

Subunits (2):
- POMP (proteasome maturation protein): Proteasome maturation protein
- KCNA10 (potassium voltage-gated channel subfamily A member 10): Potassium voltage-gated channel subfamily A member 10
